EC 1.1.3.41: alditol oxidase (BRENDA) (part 1 of 2)
Synonyms: AldO, HotAldO
KEGG pathways: Pentose and glucuronate interconversions

Protein:
- Streptomyces sp., Streptomyces coelicolor, Streptomyces coelicolor A3(2) [Murooka 2001, Rhee 2002, Van Hellemond 2009, van Bloois 2009, Matthews 2017, Zhan 2020, Chen 2020, Jiang 2020, Li 2021, Li 2020]
- IKD472, thermophilic bacterium; Streptomyces sp. [Yamashita 2000]
- Acel_0723 (A0LST6); Acidothermus cellulolyticus, Acidothermus cellulolyticus 11B [Winter 2012a]
- xyoA (Q9ZBU1); Streptomyces coelicolor, Streptomyces coelicolor A3(2) [Forneris 2008, Winter 2012a, Winter 2012b]

Reaction and mechanism:
- an alditol + O2 = an aldose + H2O2 (catalytic mechanism and stereoselectivity, substrate binding occurs through a lock-and-key mechanism and does not induce conformational changes with respect to the ligand-free protein, overview); Streptomyces coelicolor [Forneris 2008]
- an alditol + O2 = an aldose + H2O2 (proposed mechanism for the oxidation of 1,2-diols to the alpha-hydroxy acids, overview); Streptomyces coelicolor [Van Hellemond 2009]

Natural substrates and products:
- 1,2-hexanediol + O2 -> ?; Streptomyces coelicolor [Matthews 2017]
- 1,2-propanediol + O2 -> ?; Streptomyces coelicolor [Matthews 2017]
- D-mannitol + O2 -> ?; Streptomyces coelicolor, Streptomyces coelicolor A3(2) [Forneris 2008]
- D-sorbitol + O2 -> ?; Streptomyces coelicolor, Streptomyces coelicolor A3(2) [Forneris 2008]
- glycerol + O2 -> glyceraldehyde + H2O2; Streptomyces coelicolor [Matthews 2017]
- sorbitol + O2 -> ?; Streptomyces coelicolor, Streptomyces coelicolor A3(2) [van Bloois 2009, Matthews 2017]
- xylitol + O2 -> ?; Streptomyces coelicolor [van Bloois 2009]
- xylitol + O2 -> xylose + H2O2; Streptomyces coelicolor, Streptomyces coelicolor A3(2) [Winter 2012b, Matthews 2017]

Substrates and products:
- AldO catalyzes the C1 oxidation of several polyols; Streptomyces coelicolor, Streptomyces coelicolor A3(2) [van Bloois 2009]
- substrate specificity, besides alditols, 1,2-diols are reasonable substrates indicating that two adjacent hydroxy groups at C-1 and C-2 seem to be a minimal requirement for a compound in order to be effectively oxidized by AldO, overview; Streptomyces coelicolor [Van Hellemond 2009]
- the enzyme is able to perform oxidations of alcohols into aldehydes/ketones (single oxidation) and oxidations of alcohols into acids (double oxidation); Streptomyces coelicolor [Van Hellemond 2009]
- (R)-1-phenyl-1,2-ethanediol + O2 -> ?; Streptomyces coelicolor [Van Hellemond 2009]
- (R)-1-phenyl-1,2-ethanediol + O2 -> ? + H2O2; Streptomyces coelicolor, Acidothermus cellulolyticus, Acidothermus cellulolyticus 11B, Streptomyces coelicolor A3(2) [Winter 2012a]
- (R)-1-phenyl-1,2-ethanediol + O2 -> hydroxy(phenyl)acetic acid + H2O2 (product: product identification by NMR); Streptomyces coelicolor [Van Hellemond 2009]
- (R)-1-phenyl-1,2-ethanediol + O2 -> mandelic acid + H2O2 (the enzyme is highly enantioselective for the oxidation of (R)-1-phenyl-1,2-ethanediol); Streptomyces coelicolor [Van Hellemond 2009]
- (S)-1-phenyl-1,2-ethanediol + O2 -> ?; Streptomyces coelicolor [Van Hellemond 2009]
- (S)-1-phenyl-1,2-ethanediol + O2 -> ? + H2O2; Streptomyces coelicolor, Acidothermus cellulolyticus, Acidothermus cellulolyticus 11B, Streptomyces coelicolor A3(2) [Winter 2012a]
- 1,2,4-butanetriol + O2 -> ?; Streptomyces coelicolor [Van Hellemond 2009]
- 1,2-butanediol + O2 -> ?; Streptomyces coelicolor [Van Hellemond 2009]
- 1,2-hexanediol + O2 -> ?; Streptomyces coelicolor [Van Hellemond 2009]
- 1,2-pentanediol + O2 -> 2-hydroxypentanoic acid + H2O2 (50% conversion after 22 h); Streptomyces coelicolor [Van Hellemond 2009]
- 1,2-pentanediol + O2 -> 2-hydroxypentanoic acid + H2O2 (product: product identification by NMR); Streptomyces coelicolor [Van Hellemond 2009]
- 1,2-propanediol + O2 -> ?; Streptomyces coelicolor [Van Hellemond 2009]
- 1,3,5-pentanetriol + O2 -> ?; Streptomyces coelicolor [Van Hellemond 2009]
- 1,3-butanediol + O2 -> 3-hydroxybutanal + H2O2; Streptomyces coelicolor [Van Hellemond 2009]
- 1,3-butanediol + O2 -> 3-hydroxybutanal + H2O2 (product: product identification by GC-MS); Streptomyces coelicolor [Van Hellemond 2009]
- 1,4-butanediol + O2 -> ? (very poor substrate); Streptomyces coelicolor [Van Hellemond 2009]
- 1-phenyl-1,2-ethanediol + O2 -> ? (the enzyme is highly enantioselective for the oxidation of 1-phenyl-1,2-ethanediol, 35% conversion to mandelic acid and two minor by-products (less than 5%) is observed after 65 h); Streptomyces coelicolor [Van Hellemond 2009]
- 1-phenyl-1,2-ethanediol + O2 -> ? + H2O2; Streptomyces coelicolor, Acidothermus cellulolyticus, Acidothermus cellulolyticus 11B, Streptomyces coelicolor A3(2) [Winter 2012a]
- 2-amino-1-pentanol + O2 -> ?; Streptomyces coelicolor [Van Hellemond 2009]
- 3-butene-1,2-diol + O2 -> ?; Streptomyces coelicolor [Van Hellemond 2009]
- 3-butenol + O2 -> ?; Streptomyces coelicolor [Van Hellemond 2009]
- 4-pentene-1,2-diol + O2 -> ?; Streptomyces coelicolor [Van Hellemond 2009]
- cis-2-butene-1,4-diol + O2 -> ?; Streptomyces coelicolor [Van Hellemond 2009]
- D-galactose + O2 -> ? (very poor substrate); Streptomyces coelicolor [Van Hellemond 2009]
- D-glyceraldehyde + O2 -> D-glycerate + H2O2; Streptomyces coelicolor, Streptomyces coelicolor A3(2) [Li 2021]
- D-mannitol + O2 -> ?; Streptomyces coelicolor [Van Hellemond 2009]
- D-mannitol + O2 -> ? + H2O2; Streptomyces coelicolor, Acidothermus cellulolyticus [Winter 2012a]
- D-sorbitol + O2 -> ?; Streptomyces coelicolor [Van Hellemond 2009]
- D-sorbitol + O2 -> ? + H2O2; Streptomyces coelicolor, Acidothermus cellulolyticus [Winter 2012a]
- glycerol + O2 -> ?; Streptomyces coelicolor [Van Hellemond 2009]
- glycerol + O2 -> ? + H2O2; Streptomyces coelicolor, Acidothermus cellulolyticus, Acidothermus cellulolyticus 11B, Streptomyces coelicolor A3(2) [Winter 2012a]
- glycerol + O2 -> D-glyceraldehyde + H2O2; Streptomyces coelicolor, Streptomyces coelicolor A3(2) [Chen 2020, Li 2021]
- L-arabinose + O2 -> ?; Streptomyces coelicolor [Van Hellemond 2009]
- L-arabinose + O2 -> ? (very poor substrate); Streptomyces coelicolor [Van Hellemond 2009]
- L-threitol + O2 -> ?; Streptomyces coelicolor [Van Hellemond 2009]
- xylitol + O2 -> ? (best substrate); Streptomyces coelicolor [Van Hellemond 2009]
- xylitol + O2 -> D-xylose + H2O2 (best substrate); Streptomyces coelicolor [Van Hellemond 2009]
- xylitol + O2 -> xylose + H2O2; Streptomyces sp., Streptomyces coelicolor, Acidothermus cellulolyticus, Acidothermus cellulolyticus 11B, Streptomyces coelicolor A3(2) [Yamashita 2000, Winter 2012a]

Cofactors:
- FAD; Streptomyces coelicolor [Winter 2012b, Matthews 2017]
- FAD (a flavoprotein, the flavin cofactor is covalently linked to the polypeptide chain, covalent anchoring of the FAD cofactor is an autocatalytic process and that only occurs upon correct folding of the polypeptide chain); Streptomyces coelicolor [van Bloois 2009]
- FAD (covalently bound, flavoenzyme); Streptomyces coelicolor, Acidothermus cellulolyticus [Winter 2012a]
- FAD (enzyme binds 1 mol FAD per mol protein); Streptomyces sp. [Yamashita 2000]
- FAD (flavin-dependent oxidase with covalently linked FAD which is located at the bottom of a funnel-shaped pocket that forms the active site); Streptomyces coelicolor [Forneris 2008]

KM:
- steady-state kinetic analysis, overview; Streptomyces coelicolor, Acidothermus cellulolyticus [Winter 2012a]
- substrate specificity and steady state kinetics, overview; Streptomyces coelicolor [Van Hellemond 2009]
- 0.007 mM for xylitol (pH 7.5, 25°C, recombinant enzyme); Acidothermus cellulolyticus [Winter 2012a]
- 0.29-0.35 mM for xylitol (recombinant oxidase-peroxidase fusion mutant enzyme, pH 7.5, temperature not specified in the publication); Streptomyces coelicolor [Winter 2012b]
- 0.32 mM for xylitol (in 50 mM sodium phosphate buffer, at pH 7.5 and 30°C); Streptomyces coelicolor [Van Hellemond 2009]
- 0.32 mM for xylitol (pH 7.5, 25°C, recombinant enzyme); Streptomyces coelicolor [Winter 2012a]
- 0.32 mM for xylitol (pH 7.5, 30°C); Streptomyces coelicolor [Van Hellemond 2009]
- 0.44 mM for D-sorbitol (pH 7.5, 25°C, recombinant enzyme); Acidothermus cellulolyticus [Winter 2012a]
- 1.4 mM for D-sorbitol (in 50 mM sodium phosphate buffer, at pH 7.5 and 30°C); Streptomyces coelicolor [Van Hellemond 2009]
- 1.4 mM for D-sorbitol (pH 7.5, 25°C, recombinant enzyme); Streptomyces coelicolor [Winter 2012a]
- 1.4 mM for D-sorbitol (pH 7.5, 30°C); Streptomyces coelicolor [Van Hellemond 2009]
- 10 mM for (R)-1-phenyl-1,2-ethanediol (pH 7.5, 30°C); Streptomyces coelicolor [Van Hellemond 2009]
- 101 mM for (R)-1-phenyl-1,2-ethanediol (in 50 mM sodium phosphate buffer, at pH 7.5 and 30°C); Streptomyces coelicolor [Van Hellemond 2009]
- 101 mM for (R)-1-phenyl-1,2-ethanediol (pH 7.5, 25°C, recombinant enzyme); Streptomyces coelicolor [Winter 2012a]
- 150 mM for 1,2-Butanediol (in 50 mM sodium phosphate buffer, at pH 7.5 and 30°C); Streptomyces coelicolor [Van Hellemond 2009]
- 150 mM for 1,2-Butanediol (pH 7.5, 30°C); Streptomyces coelicolor [Van Hellemond 2009]
- 170 mM for 1,2,4-butanetriol (in 50 mM sodium phosphate buffer, at pH 7.5 and 30°C); Streptomyces coelicolor [Van Hellemond 2009]
- 170 mM for 1,2,4-butanetriol (pH 7.5, 30°C); Streptomyces coelicolor [Van Hellemond 2009]
- 18 mM for (R)-1-phenyl-1,2-ethanediol (pH 7.5, 25°C, recombinant enzyme); Acidothermus cellulolyticus [Winter 2012a]
- 25 mM for L-Threitol (in 50 mM sodium phosphate buffer, at pH 7.5 and 30°C); Streptomyces coelicolor [Van Hellemond 2009]
- 25 mM for L-Threitol (pH 7.5, 30°C); Streptomyces coelicolor [Van Hellemond 2009]
- 250 mM for 3-butene-1,2-diol (in 50 mM sodium phosphate buffer, at pH 7.5 and 30°C); Streptomyces coelicolor [Van Hellemond 2009]
- 250 mM for 3-butene-1,2-diol (pH 7.5, 30°C); Streptomyces coelicolor [Van Hellemond 2009]
- 27 mM for (S)-1-phenyl-1,2-ethanediol (pH 7.5, 25°C, recombinant enzyme); Acidothermus cellulolyticus [Winter 2012a]
- 270 mM for glycerol (pH 7.5, 25°C, recombinant enzyme); Acidothermus cellulolyticus [Winter 2012a]
- 35 mM for 2-amino-1-pentanol (in 50 mM sodium phosphate buffer, at pH 7.5 and 30°C); Streptomyces coelicolor [Van Hellemond 2009]
- 35 mM for 2-amino-1-pentanol (pH 7.5, 30°C); Streptomyces coelicolor [Van Hellemond 2009]
- 350 mM for glycerol (in 50 mM sodium phosphate buffer, at pH 7.5 and 30°C); Streptomyces coelicolor [Van Hellemond 2009]
- 350 mM for glycerol (pH 7.5, 25°C, recombinant enzyme); Streptomyces coelicolor [Winter 2012a]
- 350 mM for glycerol (pH 7.5, 30°C); Streptomyces coelicolor [Van Hellemond 2009]
- 36 mM for D-mannitol (in 50 mM sodium phosphate buffer, at pH 7.5 and 30°C); Streptomyces coelicolor [Van Hellemond 2009]
- 36 mM for D-mannitol (pH 7.5, 25°C, recombinant enzyme); Streptomyces coelicolor [Winter 2012a]
- 36 mM for D-mannitol (pH 7.5, 30°C); Streptomyces coelicolor [Van Hellemond 2009]
- 42 mM for 4-pentene-1,2-diol (in 50 mM sodium phosphate buffer, at pH 7.5 and 30°C); Streptomyces coelicolor [Van Hellemond 2009]
- 42 mM for 4-pentene-1,2-diol (pH 7.5, 30°C); Streptomyces coelicolor [Van Hellemond 2009]
- 430 mM for L-arabinose (in 50 mM sodium phosphate buffer, at pH 7.5 and 30°C); Streptomyces coelicolor [Van Hellemond 2009]
- 430 mM for L-arabinose (pH 7.5, 30°C); Streptomyces coelicolor [Van Hellemond 2009]
- 480 mM for 3-butenol (in 50 mM sodium phosphate buffer, at pH 7.5 and 30°C); Streptomyces coelicolor [Van Hellemond 2009]
- 480 mM for 3-butenol (pH 7.5, 30°C); Streptomyces coelicolor [Van Hellemond 2009]
- 5.5 mM for D-mannitol (pH 7.5, 25°C, recombinant enzyme); Acidothermus cellulolyticus [Winter 2012a]
- 52 mM for 1,2-pentanediol (in 50 mM sodium phosphate buffer, at pH 7.5 and 30°C); Streptomyces coelicolor [Van Hellemond 2009]
- 52 mM for 1,2-pentanediol (pH 7.5, 30°C); Streptomyces coelicolor [Van Hellemond 2009]
- 68 mM for 1-phenyl-1,2-ethanediol (pH 7.5, 25°C, recombinant enzyme); Acidothermus cellulolyticus [Winter 2012a]
- 83 mM for 1-phenyl-1,2-ethanediol (in 50 mM sodium phosphate buffer, at pH 7.5 and 30°C); Streptomyces coelicolor [Van Hellemond 2009]
- 83 mM for 1-phenyl-1,2-ethanediol (pH 7.5, 25°C, recombinant enzyme); Streptomyces coelicolor [Winter 2012a]
- 83 mM for 1-phenyl-1,2-ethanediol (pH 7.5, 30°C); Streptomyces coelicolor [Van Hellemond 2009]
- 86 mM for (S)-1-phenyl-1,2-ethanediol (in 50 mM sodium phosphate buffer, at pH 7.5 and 30°C); Streptomyces coelicolor [Van Hellemond 2009]
- 86 mM for (S)-1-phenyl-1,2-ethanediol (pH 7.5, 25°C, recombinant enzyme); Streptomyces coelicolor [Winter 2012a]
- 86 mM for (S)-1-phenyl-1,2-ethanediol (pH 7.5, 30°C); Streptomyces coelicolor [Van Hellemond 2009]
- 97 mM for 1,2-hexanediol (in 50 mM sodium phosphate buffer, at pH 7.5 and 30°C); Streptomyces coelicolor [Van Hellemond 2009]
- 97 mM for 1,2-hexanediol (pH 7.5, 30°C); Streptomyces coelicolor [Van Hellemond 2009]

kcat:
- 0.0004 s-1 for (S)-1-phenyl-1,2-ethanediol (pH 7.5, 25°C, recombinant enzyme); Acidothermus cellulolyticus [Winter 2012a]
- 0.008 s-1 for (S)-1-phenyl-1,2-ethanediol (in 50 mM sodium phosphate buffer, at pH 7.5 and 30°C); Streptomyces coelicolor [Van Hellemond 2009]
- 0.008 s-1 for (S)-1-phenyl-1,2-ethanediol (pH 7.5, 25°C, recombinant enzyme); Streptomyces coelicolor [Winter 2012a]
- 0.008 s-1 for (S)-1-phenyl-1,2-ethanediol (pH 7.5, 30°C); Streptomyces coelicolor [Van Hellemond 2009]
- 0.017 s-1 for 2-amino-1-pentanol (in 50 mM sodium phosphate buffer, at pH 7.5 and 30°C); Streptomyces coelicolor [Van Hellemond 2009]
- 0.017 s-1 for 2-amino-1-pentanol (pH 7.5, 30°C); Streptomyces coelicolor [Van Hellemond 2009]
- 0.1 s-1 for (R)-1-phenyl-1,2-ethanediol (pH 7.5, 25°C, recombinant enzyme); Acidothermus cellulolyticus [Winter 2012a]
- 0.1 s-1 for 1-phenyl-1,2-ethanediol (pH 7.5, 25°C, recombinant enzyme); Acidothermus cellulolyticus [Winter 2012a]
- 0.1 s-1 for 3-butenol (in 50 mM sodium phosphate buffer, at pH 7.5 and 30°C); Streptomyces coelicolor [Van Hellemond 2009]
- 0.1 s-1 for 3-butenol (pH 7.5, 30°C); Streptomyces coelicolor [Van Hellemond 2009]
- 0.29 s-1 for 1,2-Butanediol (in 50 mM sodium phosphate buffer, at pH 7.5 and 30°C); Streptomyces coelicolor [Van Hellemond 2009]
- 0.29 s-1 for 1,2-Butanediol (pH 7.5, 30°C); Streptomyces coelicolor [Van Hellemond 2009]
- 0.34 s-1 for 3-butene-1,2-diol (in 50 mM sodium phosphate buffer, at pH 7.5 and 30°C); Streptomyces coelicolor [Van Hellemond 2009]
- 0.34 s-1 for 3-butene-1,2-diol (pH 7.5, 30°C); Streptomyces coelicolor [Van Hellemond 2009]
- 0.35 s-1 for 4-pentene-1,2-diol (in 50 mM sodium phosphate buffer, at pH 7.5 and 30°C); Streptomyces coelicolor [Van Hellemond 2009]
- 0.35 s-1 for 4-pentene-1,2-diol (pH 7.5, 30°C); Streptomyces coelicolor [Van Hellemond 2009]
- 0.36 s-1 for 1-phenyl-1,2-ethanediol (in 50 mM sodium phosphate buffer, at pH 7.5 and 30°C); Streptomyces coelicolor [Van Hellemond 2009]
- 0.36 s-1 for 1-phenyl-1,2-ethanediol (pH 7.5, 25°C, recombinant enzyme); Streptomyces coelicolor [Winter 2012a]
- 0.36 s-1 for 1-phenyl-1,2-ethanediol (pH 7.5, 30°C); Streptomyces coelicolor [Van Hellemond 2009]
- 0.74 s-1 for (R)-1-phenyl-1,2-ethanediol (in 50 mM sodium phosphate buffer, at pH 7.5 and 30°C); Streptomyces coelicolor [Van Hellemond 2009]
- 0.74 s-1 for (R)-1-phenyl-1,2-ethanediol (pH 7.5, 25°C, recombinant enzyme); Streptomyces coelicolor [Winter 2012a]
- 0.74 s-1 for (R)-1-phenyl-1,2-ethanediol (pH 7.5, 30°C); Streptomyces coelicolor [Van Hellemond 2009]
- 0.85 s-1 for 1,2-pentanediol (in 50 mM sodium phosphate buffer, at pH 7.5 and 30°C); Streptomyces coelicolor [Van Hellemond 2009]
- 0.85 s-1 for 1,2-pentanediol (pH 7.5, 30°C); Streptomyces coelicolor [Van Hellemond 2009]
- 1.2 s-1 for D-sorbitol (pH 7.5, 25°C, recombinant enzyme); Acidothermus cellulolyticus [Winter 2012a]
- 1.3 s-1 for glycerol (pH 7.5, 25°C, recombinant enzyme); Acidothermus cellulolyticus [Winter 2012a]
- 1.6 s-1 for glycerol (in 50 mM sodium phosphate buffer, at pH 7.5 and 30°C); Streptomyces coelicolor [Van Hellemond 2009]
- 1.6 s-1 for glycerol (pH 7.5, 25°C, recombinant enzyme); Streptomyces coelicolor [Winter 2012a]
- 1.6 s-1 for glycerol (pH 7.5, 30°C); Streptomyces coelicolor [Van Hellemond 2009]
- 1.7 s-1 for L-arabinose (in 50 mM sodium phosphate buffer, at pH 7.5 and 30°C); Streptomyces coelicolor [Van Hellemond 2009]
- 1.7 s-1 for L-arabinose (pH 7.5, 30°C); Streptomyces coelicolor [Van Hellemond 2009]
- 1.9 s-1 for xylitol (pH 7.5, 25°C, recombinant enzyme); Acidothermus cellulolyticus [Winter 2012a]
- 13 s-1 for xylitol (in 50 mM sodium phosphate buffer, at pH 7.5 and 30°C); Streptomyces coelicolor [Van Hellemond 2009]
- 13 s-1 for xylitol (pH 7.5, 25°C, recombinant enzyme); Streptomyces coelicolor [Winter 2012a]
- 13 s-1 for xylitol (pH 7.5, 30°C); Streptomyces coelicolor [Van Hellemond 2009]
- 17 s-1 for D-sorbitol (in 50 mM sodium phosphate buffer, at pH 7.5 and 30°C); Streptomyces coelicolor [Van Hellemond 2009]
- 17 s-1 for D-sorbitol (pH 7.5, 25°C, recombinant enzyme); Streptomyces coelicolor [Winter 2012a]
- 17 s-1 for D-sorbitol (pH 7.5, 30°C); Streptomyces coelicolor [Van Hellemond 2009]
- 2 s-1 for 1,2-hexanediol (in 50 mM sodium phosphate buffer, at pH 7.5 and 30°C); Streptomyces coelicolor [Van Hellemond 2009]
- 2 s-1 for 1,2-hexanediol (pH 7.5, 30°C); Streptomyces coelicolor [Van Hellemond 2009]
- 2.5 s-1 for D-mannitol (pH 7.5, 25°C, recombinant enzyme); Acidothermus cellulolyticus [Winter 2012a]
- 4.4 s-1 for 1,2,4-butanetriol (in 50 mM sodium phosphate buffer, at pH 7.5 and 30°C); Streptomyces coelicolor [Van Hellemond 2009]
- 4.4 s-1 for 1,2,4-butanetriol (pH 7.5, 30°C); Streptomyces coelicolor [Van Hellemond 2009]
- 6.3 s-1 for L-Threitol (in 50 mM sodium phosphate buffer, at pH 7.5 and 30°C); Streptomyces coelicolor [Van Hellemond 2009]
- 6.3 s-1 for L-Threitol (pH 7.5, 30°C); Streptomyces coelicolor [Van Hellemond 2009]
- 9.1-12.2 s-1 for xylitol (recombinant oxidase-peroxidase fusion mutant enzyme, pH 7.5, temperature not specified in the publication); Streptomyces coelicolor [Winter 2012b]
- 9.2 s-1 for D-mannitol (in 50 mM sodium phosphate buffer, at pH 7.5 and 30°C); Streptomyces coelicolor [Van Hellemond 2009]
- 9.2 s-1 for D-mannitol (pH 7.5, 25°C, recombinant enzyme); Streptomyces coelicolor [Winter 2012a]
- 9.2 s-1 for D-mannitol (pH 7.5, 30°C); Streptomyces coelicolor [Van Hellemond 2009]

kcat/KM:
- 0.00001 mM-1 s-1 for (S)-1-phenyl-1,2-ethanediol (pH 7.5, 25°C, recombinant enzyme); Acidothermus cellulolyticus [Winter 2012a]
- 0.0001 mM-1 s-1 for (S)-1-phenyl-1,2-ethanediol (in 50 mM sodium phosphate buffer, at pH 7.5 and 30°C); Streptomyces coelicolor [Van Hellemond 2009]
- 0.0001 mM-1 s-1 for (S)-1-phenyl-1,2-ethanediol (pH 7.5, 25°C, recombinant enzyme); Streptomyces coelicolor [Winter 2012a]
- 0.0002 mM-1 s-1 for 3-butenol (in 50 mM sodium phosphate buffer, at pH 7.5 and 30°C); Streptomyces coelicolor [Van Hellemond 2009]
- 0.0003 mM-1 s-1 for 1,2-propanediol (in 50 mM sodium phosphate buffer, at pH 7.5 and 30°C); Streptomyces coelicolor [Van Hellemond 2009]
- 0.0003 mM-1 s-1 for D-galactose (in 50 mM sodium phosphate buffer, at pH 7.5 and 30°C); Streptomyces coelicolor [Van Hellemond 2009]
- 0.0006 mM-1 s-1 for 2-amino-1-pentanol (in 50 mM sodium phosphate buffer, at pH 7.5 and 30°C); Streptomyces coelicolor [Van Hellemond 2009]
- 0.0014 mM-1 s-1 for 3-butene-1,2-diol (in 50 mM sodium phosphate buffer, at pH 7.5 and 30°C); Streptomyces coelicolor [Van Hellemond 2009]
- 0.0015 mM-1 s-1 for 1-phenyl-1,2-ethanediol (pH 7.5, 25°C, recombinant enzyme); Acidothermus cellulolyticus [Winter 2012a]
- 0.0019 mM-1 s-1 for 1,2-Butanediol (in 50 mM sodium phosphate buffer, at pH 7.5 and 30°C); Streptomyces coelicolor [Van Hellemond 2009]
- 0.004 mM-1 s-1 for L-arabinose (in 50 mM sodium phosphate buffer, at pH 7.5 and 30°C); Streptomyces coelicolor [Van Hellemond 2009]
- 0.0043 mM-1 s-1 for 1-phenyl-1,2-ethanediol (in 50 mM sodium phosphate buffer, at pH 7.5 and 30°C); Streptomyces coelicolor [Van Hellemond 2009]
- 0.0043 mM-1 s-1 for 1-phenyl-1,2-ethanediol (pH 7.5, 25°C, recombinant enzyme); Streptomyces coelicolor [Winter 2012a]
- 0.0046 mM-1 s-1 for glycerol (in 50 mM sodium phosphate buffer, at pH 7.5 and 30°C); Streptomyces coelicolor [Van Hellemond 2009]
- 0.0046 mM-1 s-1 for glycerol (pH 7.5, 25°C, recombinant enzyme); Streptomyces coelicolor [Winter 2012a]
- 0.0048 mM-1 s-1 for glycerol (pH 7.5, 25°C, recombinant enzyme); Acidothermus cellulolyticus [Winter 2012a]
- 0.0056 mM-1 s-1 for (R)-1-phenyl-1,2-ethanediol (pH 7.5, 25°C, recombinant enzyme); Acidothermus cellulolyticus [Winter 2012a]
- 0.0073 mM-1 s-1 for (R)-1-phenyl-1,2-ethanediol (in 50 mM sodium phosphate buffer, at pH 7.5 and 30°C); Streptomyces coelicolor [Van Hellemond 2009]
- 0.0073 mM-1 s-1 for (R)-1-phenyl-1,2-ethanediol (pH 7.5, 25°C, recombinant enzyme); Streptomyces coelicolor [Winter 2012a]
- 0.0078 mM-1 s-1 for 1,3,5-pentanetriol (in 50 mM sodium phosphate buffer, at pH 7.5 and 30°C); Streptomyces coelicolor [Van Hellemond 2009]
- 0.0083 mM-1 s-1 for 4-pentene-1,2-diol (in 50 mM sodium phosphate buffer, at pH 7.5 and 30°C); Streptomyces coelicolor [Van Hellemond 2009]
- 0.016 mM-1 s-1 for 1,2-pentanediol (in 50 mM sodium phosphate buffer, at pH 7.5 and 30°C); Streptomyces coelicolor [Van Hellemond 2009]
- 0.021 mM-1 s-1 for 1,2-hexanediol (in 50 mM sodium phosphate buffer, at pH 7.5 and 30°C); Streptomyces coelicolor [Van Hellemond 2009]
- 0.026 mM-1 s-1 for 1,2,4-butanetriol (in 50 mM sodium phosphate buffer, at pH 7.5 and 30°C); Streptomyces coelicolor [Van Hellemond 2009]
- 0.25 mM-1 s-1 for L-Threitol (in 50 mM sodium phosphate buffer, at pH 7.5 and 30°C); Streptomyces coelicolor [Van Hellemond 2009]
- 0.26 mM-1 s-1 for D-mannitol (in 50 mM sodium phosphate buffer, at pH 7.5 and 30°C); Streptomyces coelicolor [Van Hellemond 2009]
- 0.26 mM-1 s-1 for D-mannitol (pH 7.5, 25°C, recombinant enzyme); Streptomyces coelicolor [Winter 2012a]
- 0.45 mM-1 s-1 for D-mannitol (pH 7.5, 25°C, recombinant enzyme); Acidothermus cellulolyticus [Winter 2012a]
- 12 mM-1 s-1 for D-sorbitol (in 50 mM sodium phosphate buffer, at pH 7.5 and 30°C); Streptomyces coelicolor [Van Hellemond 2009]
- 12 mM-1 s-1 for D-sorbitol (pH 7.5, 25°C, recombinant enzyme); Streptomyces coelicolor [Winter 2012a]
- 2.7 mM-1 s-1 for D-sorbitol (pH 7.5, 25°C, recombinant enzyme); Acidothermus cellulolyticus [Winter 2012a]
- 27 mM-1 s-1 for xylitol (pH 7.5, 25°C, recombinant enzyme); Acidothermus cellulolyticus [Winter 2012a]
- 41 mM-1 s-1 for xylitol (in 50 mM sodium phosphate buffer, at pH 7.5 and 30°C); Streptomyces coelicolor [Van Hellemond 2009]
- 41 mM-1 s-1 for xylitol (pH 7.5, 25°C, recombinant enzyme); Streptomyces coelicolor [Winter 2012a]

Specific activity:
- 17.3 µmol/min/mg (substrate xylitol); Streptomyces coelicolor [Van Hellemond 2009]

Localisation:
- soluble; Streptomyces coelicolor [van Bloois 2009, Forneris 2008]

Variants:
- construction of an AldO mutant synthetic bifunctional enzyme, the enzyme from Streptomyces coelicolor A3(2) is endowed with an extra catalytic functionality by fusing it to a microperoxidase. The mutant is functional and a both fully covalently flavinylated and heminylated: an oxiperoxidase. Replacement of portions of the wild-type AldO sequence with the bacterial cytochrome c CXXCH heme-binding motif, domain structure, overview; Streptomyces coelicolor [Winter 2012b]
- E154P (site-directed mutagenesis, the mutant shows increased thermolability compared to the wild-type enzyme); Acidothermus cellulolyticus [Winter 2012a]
- E50P (site-directed mutagenesis, the mutant shows increased thermolability compared to the wild-type enzyme); Acidothermus cellulolyticus [Winter 2012a]
- K18R/E19R (site-directed mutagenesis, the mutant shows increased thermolability compared to the wild-type enzyme); Acidothermus cellulolyticus [Winter 2012a]
- L234R/D235P (site-directed mutagenesis, the mutant shows increased thermolability compared to the wild-type enzyme); Acidothermus cellulolyticus [Winter 2012a]
- R232A/P233G (site-directed mutagenesis, the mutant shows increased thermolability compared to the wild-type enzyme); Acidothermus cellulolyticus [Winter 2012a]
- R232A/P233G/L234R/D235P (site-directed mutagenesis, the mutant shows increased thermolability compared to the wild-type enzyme); Acidothermus cellulolyticus [Winter 2012a]
- synthesis (synthesis of rare sugars using Escherichia coli whole cells. The donor substrate dihydroxyacetone phosphate (DHAP) is generated from glycerol by glycerol kinase (GK) and glycerol phosphate oxidase (GPO). The acceptor D-glyceraldehyde is directly produced from glycerol by alditol oxidase. The aldol reaction between DHAP and D-glyceraldehyde is performed by L-rhamnulose-1-phosphate aldolase (RhaD) to generate the corresponding sugar-1-phosphate. Finally, the phosphate group is removed by fructose-1-phosphatase (YqaB) to obtain the rare sugars D-sorbose and D-psicose. Under the optimized conditions, the cascade produces 7.9 g/l of D-sorbose and D-psicose with a total conversion rate of 17.7% from glycerol); Streptomyces coelicolor [Chen 2020]
- T16R/A17P (site-directed mutagenesis, the mutant shows increased thermolability compared to the wild-type enzyme); Acidothermus cellulolyticus [Winter 2012a]
- T16R/A17P/K18R/G19R (site-directed mutagenesis, the mutant shows increased thermolability compared to the wild-type enzyme); Acidothermus cellulolyticus [Winter 2012a]

Subunits:
- AldO shares the same folding topology of the members of the vanillyl-alcohol oxidase family of flavoenzymes, three-dimensional structure analysis, overview; Streptomyces coelicolor [Forneris 2008]
- x * 45100, calculated from amino acid sequence; Streptomyces coelicolor [Matthews 2017]
- x * 50000, recombinant oxidase-peroxidase fusion mutant enzyme, SDS-PAGE; Streptomyces coelicolor [Winter 2012b]
- monomer (1 * 43000, SDS-PAGE); Streptomyces sp. [Yamashita 2000]
- monomer (1 * 45100); Streptomyces coelicolor [van Bloois 2009]
- monomer (1 * 47000, SDS-PAGE); Streptomyces coelicolor [Winter 2012a]
- monomer (1 * 47000, SDS-PAGE, 1 * 46800, about, sequence calculation); Acidothermus cellulolyticus [Winter 2012a]

Molecular weight:
- 43000 Da (gel filtration); Streptomyces sp. [Yamashita 2000]
- 45100 Da; Streptomyces coelicolor [Matthews 2017]
- 45100 Da (1 * 45100); Streptomyces coelicolor [van Bloois 2009]
- 46800 Da (about, sequence calculation); Acidothermus cellulolyticus [Winter 2012a]
- 47000 Da (1 * 47000, SDS-PAGE); Streptomyces coelicolor [Winter 2012a]
- 47000 Da (1 * 47000, SDS-PAGE, 1 * 46800, about, sequence calculation); Acidothermus cellulolyticus [Winter 2012a]
- 50000 Da (x * 50000, recombinant oxidase-peroxidase fusion mutant enzyme, SDS-PAGE); Streptomyces coelicolor [Winter 2012b]

pH optimum:
- 7.5; Streptomyces sp., Streptomyces coelicolor [Yamashita 2000, Chen 2020]
- 7.5 (assay at); Streptomyces coelicolor, Acidothermus cellulolyticus [Van Hellemond 2009, Winter 2012a]

pH range:
- 6-9; Streptomyces coelicolor [Van Hellemond 2009]
- 6-9 (over 80% of maximal activity within this range); Streptomyces coelicolor [Van Hellemond 2009]

Temperature optimum:
- 25 °C (assay at); Streptomyces coelicolor, Acidothermus cellulolyticus [Winter 2012a]
- 35 °C; Streptomyces coelicolor [Chen 2020]
- 55 °C; Streptomyces sp., Streptomyces coelicolor [Yamashita 2000, Van Hellemond 2009]

pH stability:
- 5.5-10.5; Streptomyces sp. [Yamashita 2000]

Thermal stability:
- 25-60 °C (inactivation at 60°C and 50% remaining activity at 55°C); Streptomyces coelicolor [Winter 2012a]
- 25-84 °C (AldO is a highly thermostable enzyme with an unfolding temperature of 84°C, inactivation above, and an activity half-life at 75°C of 112 min); Acidothermus cellulolyticus [Winter 2012a]
- 37 °C (half-life of 40 h); Streptomyces coelicolor [Van Hellemond 2009]
- 37-50 °C (the enzyme has a half-life of 40 h at 37°C and 4 h at 50°C); Streptomyces coelicolor [Van Hellemond 2009]
- 50 °C (half-life of 4 h); Streptomyces coelicolor [Van Hellemond 2009]
- 65 °C; Streptomyces sp. [Yamashita 2000]

References:
[Yamashita 2000] Yamashita, M.; Omura, H.; Okamoto, E.; Furuya, Y.; Yabuuchi, M.; Fukahi, K.; Murooka, Y. Isolation, characterization, and molecular cloning of a thermostable xylitol oxidase from Streptomyces sp. IKD472 (2000), J. Biosci. Bioeng., 89, 350-360.
[Murooka 2001] Murooka, Y.; Yamashita, M. Genetic and protein engineering of diagnostic enzymes, cholesterol oxidase and xylitol oxidase (2001), J. Biosci. Bioeng., 91, 433-441.
[Rhee 2002] Rhee, J.I.; Yamashita, M.; Scheper, T. Development of xylitol oxidase-based flow injection analysis for monitoring of xylitol concentrations (2002), Anal. Chim. Acta, 456, 293-301.
[Van Hellemond 2009] Van Hellemond, E.; Vermote, L.; Koolen, W.; Sonke, T.; Zandvoort, E.; Heuts, D.; Janssen, D.; Fraaije, M. Exploring the biocatalytic scope of alditol oxidase from Streptomyces coelicolor (2009), Adv. Synth. Catal., 351, 1523-1530.
[van Bloois 2009] van Bloois, E.; Winter, R.T.; Janssen, D.B.; Fraaije, M.W. Export of functional Streptomyces coelicolor alditol oxidase to the periplasm or cell surface of Escherichia coli and its application in whole-cell biocatalysis (2009), Appl. Microbiol. Biotechnol., 83, 679-687.
[Forneris 2008] Forneris, F.; Heuts, D.; Delvecchio, M.; Rovida, S.; Fraaije, M.; Mattevi, A. Structural analysis of the catalytic mechanism and stereoselectivity in Streptomyces coelicolor alditol oxidase (2008), Biochemistry, 47, 978-985.
[Winter 2012a] Winter, R.T.; Heuts, D.P.; Rijpkema, E.M.; van Bloois, E.; Wijma, H.J.; Fraaije, M.W. Hot or not? Discovery and characterization of a thermostable alditol oxidase from Acidothermus cellulolyticus 11B (2012), Appl. Microbiol. Biotechnol., 95, 389-403.
[Winter 2012b] Winter, R.T.; van den Berg, T.E.; Colpa, D.I.; van Bloois, E.; Fraaije, M.W. Functionalization of oxidases with peroxidase activity creates oxiperoxidases: a new breed of hybrid enzyme capable of cascade chemistry (2012), ChemBioChem, 13, 252-258.
[Matthews 2017] Matthews, S.; Tee, K.L.; Rattray, N.J.; McLean, K.J.; Leys, D.; Parker, D.A.; Blankley, R.T.; Munro, A.W. Production of alkenes and novel secondary products by P450 OleTJE using novel H2O2-generating fusion protein systems (2017), FEBS Lett., 591, 737-750.
[Zhan 2020] Zhan, T.; Chen, Q.; Zhang, C.; Bi, C.; Zhang, X. Constructing a novel biosynthetic pathway for the production of glycolate from glycerol in Escherichia coli (2020), ACS Synth. Biol., 9, 2600-2609 .
[Chen 2020] Chen, Z.; Li, Z.; Li, F.; Wang, N.; Gao, X.D. Characterization of alditol oxidase from Streptomyces coelicolor and its application in the production of rare sugars (2020), Bioorg. Med. Chem., 28, 115464 .
[Jiang 2020] Jiang, Y.; Li, Z.; Zheng, S.; Xu, H.; Zhou, Y.; Gao, Z.; Meng, C.; Li, S. Establishing an enzyme cascade for one-pot production of alpha-olefins from low-cost triglycerides and oils without exogenous H2O2 addition (2020), Biotechnol. Biofuels, 13, 52 .
[Li 2021] Li, K.; Sun, W.; Meng, W.; Yan, J.; Zhang, Y.; Guo, S.; Lue, C.; Ma, C.; Gao, C. Production of ethylene glycol from glycerol using an in vitro enzymatic cascade (2021), Catalysts, 11, 214 .
[Li 2020] Li, Z.; Li, F.; Cai, L.; Chen, Z.; Qin, L.; Gao, X.D. One-pot multienzyme synthesis of rare ketoses from glycerol (2020), J. Agric. Food Chem., 68, 1347-1353 .